Compound: Bromochloroacetic acid
KEGG compound C19212

Properties
* Formula: C2H2BrClO2
* Exact mass: 171.8927
* Mol weight: 173.39

Classification
* Lipids > FA  Fatty acyls > FA01 Fatty Acids and Conjugates > FA0109 Halogenated fatty acids

Cross-references
* CAS: 5589-96-8
* PubChem: 124489884
* ChEBI: 64206
* LIPIDMAPS: LMFA01090146
